Dctn2: innate immunity interactions
Curated in InnateDB. Organism: Mus musculus.

- Complex of 291 interactors (physical association; G3bp1 rna, Mug1 rna, Sepsecs rna, Kif24 rna, Rtn3 rna, Tmem210 rna, Bpifb5 rna, Bcas1 rna, Mamld1 rna, 4933411K16Rik rna, Mfge8 rna, Tead3 rna, Cope rna, P4htm rna, Dnttip1 rna, Rab11fip2 rna, Dnajc10 rna, Src rna, Fbxo28 rna, Fstl4 rna, Mrpl15 rna, Zc3h10 rna, Mob3b rna, Mt4 rna, Bdkrb1 rna, Hmox1 rna, 6030452D12Rik rna, Ubr3 rna, Ikbke rna, Ctnna1 rna, Dcaf7 rna, Kndc1 rna, Camk1g rna, Dcaf5 rna, Hira rna, Ranbp2 rna, Kpnb1 rna, Mink1 rna, BC025446 rna, 1700019G17Rik rna, Ddx17 rna, Taar9 rna, Pgf rna, Mapk8ip2 rna, Rps2 rna, Slc25a4 rna, Chid1 rna, Slc25a1 rna, Pycrl rna, Tmprss3 rna, Gm6460 rna, Draxin rna, Tnxb rna, Fus rna, Rangap1 rna, Stk17b rna, Gtpbp6 rna, Fgfr4 rna, Miox rna, 2310061C15Rik rna, Tnrc6c rna, Nlrc5 rna, Epn1 rna, Dlst rna, Neu1 rna, Asb13 rna, Rere rna, Luc7l2 rna, Srsf1 rna, Ccnc rna, Ebf4 rna, Chd4 rna, Mknk2 rna, Hadh rna, Scarf2 rna, 2310036O22Rik rna, Acsf2 rna, Cxcr4 rna, Ddi2 rna, Mtch2 rna, Zfp692 rna, Ifngr2 rna, March6 rna, Rundc3a rna, Snhg3 rna, Kpna2 rna, Sox15 rna, BC005537 rna, Hdac10 rna, Pcsk7 rna, Npm3 rna, Pfkl rna, Gabarap rna, Serpina10 rna, Ddx51 rna, Sdk2 rna, Csnk1g2 rna, Pi4ka rna, Rnf115 rna, Sumo3 rna, Gnpat rna, Masp2 rna, Tbrg4 rna, Vamp2 rna, Sdf2l1 rna, Alg9 rna, Cth rna, Parvg rna, Tssk5 rna, Sh3rf1 rna, Zranb2 rna, Sec24c rna, Recql5 rna, Psmd6 rna, Parl rna, Rsl24d1 rna, Rnf5 rna, Mdn1 rna, Rab4b rna, Rexo1 rna, Thumpd3 rna, Atp13a2 rna, Pou2af1 rna, Timm23 rna, Chd3 rna, Tmbim6 rna, Ifrd2 rna, Srsf5 rna, Gnas rna, Smg5 rna, Hnrnpab rna, Mal rna, Pex19 rna, Srpr rna, Rnf4 rna, Olfr1163 rna, Traf2 rna, Bap1 rna, Aspa rna, Shisa5 rna, Acaca rna, Ddx50 rna, Olfr684 rna, Rbx1 rna, Coq6 rna, Dtnb rna, Eif4g1 rna, Morc2a rna, Opn5 rna, Anapc2 rna, Lrrc33 rna, Rabggtb rna, Pdia6 rna, Tcf3 rna, Glt8d1 rna, Wdr61 rna, Inhbb rna, Adnp2 rna, Ilf3 rna, Ubp1 rna, Ranbp3 rna, R3hdm1 rna, Mcm7 rna, Xrn2 rna, Hiat1 rna, Mcm4 rna, Pa2g4 rna, P2rx4 rna, Dand5 rna, Slc29a1 rna, Elovl1 rna, Ccna2 rna, Rbm38 rna, Dtymk rna, Appbp2 rna, ORF61 rna, Mef2d rna, Mkrn1 rna, Tkt rna, Ddx49 rna, Dgkz rna, Amy1 rna, Nat10 rna, Ankzf1 rna, Cabin1 rna, Ptp4a2 rna, Lactb2 rna, Pml rna, Imp3 rna, Polr2d rna, Bst2 rna, Emd rna, 2010204K13Rik rna, D4Wsu53e rna, Lrrc71 rna, Rcl1 rna, Arhgap23 rna, Ahcy rna, Bhlhe40 rna, Cyb5r1 rna, Bag3 rna, Ivns1abp rna, Lphn1 rna, Ak2 rna, Spcs3 rna, Tug1 rna, Nedd8 rna, B4galt1 rna, Pitpnm2 rna, 2410001C21Rik rna, Actc1 rna, Rasal1 rna, Rnf123 rna, TDPOZ1 rna, 1300001I01Rik rna, Xrcc6bp1 rna, Rer1 rna, Cyb5b rna, Pcnp rna, Stmn1 rna, Nup62 rna, Gna11 rna, Ncapd2 rna, Dpp7 rna, Vipas39 rna, Arfgap1 rna, Cd72 rna, Mll2 rna, Klhdc2 rna, Mll3 rna, Rmnd1 rna, 2810008D09Rik rna, Wdr77 rna, Slc35c2 rna, Tlk2 rna, Pdcd6 rna, Irf3 rna, Rgl2 rna, Rrnad1 rna, Clk1 rna, BC005624 rna, Zcchc17 rna, Fermt3 rna, Dync1li1 rna, Ing4 rna, Ace rna, Mettl22 rna, Tef rna, Dnaja3 rna, Pafah1b3 rna, Pdcd11 rna, Atp2a1 rna, Sall1 rna, Ctsa rna, Atg4d rna, Rbm6 rna, Slc25a12 rna, Psmb7 rna, Dctn2 rna, Ino80 rna, Chtop rna, Fbxl3 rna, Bmi1 rna, Csnk1d rna, Arl1 rna, Clcn4-2 rna, Tuba3a rna, Oxct1 rna, Trim25 rna, Tbc1d23 rna, Pnp rna, Mbtd1 rna, Trim11 rna, Akt3 rna, Kif1c rna, Prpsap1 rna, Smap2 rna, Larp1 rna, Olfr456 rna, Supt4h1 rna, Spata2 rna, Uhrf1bp1l rna, Sae1 rna). rna immunoprecipitation, B cell, spleen, PMID 23553835